Reaction: (R)-3-hydroxy-cis-myristol-7-eoyl-[acyl-carrier protein] (MNXM5390) = Trans-3-cis-7-myristoleoyl-[acyl-carrier protein] (MNXM5960) + H2O (WATER)
Not balanced or not checked.
Compounds:
- (R)-3-hydroxy-cis-myristol-7-eoyl-[acyl-carrier protein] (MNXM5390; biggM:3hcmrs7eACP)
- Trans-3-cis-7-myristoleoyl-[acyl-carrier protein] (MNXM5960; biggM:t3c7mrseACP), C25H43N2O8PS*, charge -1, SMILES [*]OP(=O)([O-])OCC(C)(C)C(O)C(=O)NCCC(=O)NCCSC(=O)CC=CCCC=CCCCCCC
- H2O (WATER; mnx:WATER), H2O, charge 0, SMILES [H]O[H]

The same reaction in each source database:
- BiGG: H2O H2O + Trans-3-cis-7-myristoleoyl-[acyl-carrier protein] = (R)-3-hydroxy-cis-myristol-7-eoyl-[acyl-carrier protein]
- ModelSEED: (R)-3-hydroxy-cis-myristol-7-eoyl-[acyl-carrier protein] = H2O + trans-3-cis-7-myristoleoyl-[acyl-carrier protein]

Names: 3-hydroxyacyl-[acyl-carrier-protein] dehydratase (n-C14:1); 3HAD141
EC numbers: 4.2.1.61 (Transferred entry: 4.2.1.59)
Source identifiers: BiGG 3HAD141, ModelSEED rxn07977
MetaNetX MNXR94880
